L-arginine biosynthesis in Clostridium kluyveri (strain ATCC 8527 / DSM 555 / NBRC 12016 / NCIMB 10680 / K1)

Class: Amino-acid biosynthesis

Regulator: Arginine repressor, gene argR (CKL_1234), UniProt A5N7J5
  Location: Cytoplasm
  Function: Regulates arginine biosynthesis genes.

Sub-pathway: L-arginine from L-ornithine and carbamoyl phosphate
Step 2 of 3: Argininosuccinate synthase, gene argG (CKL_0981), UniProt A5N6U2, EC 6.3.4.5
  L-citrulline + L-aspartate + ATP = 2-(N(omega)-L-arginino)succinate + AMP + diphosphate + H(+) [RHEA:10932]
  Location: Cytoplasm
  Evidence for the pathway: by sequence model
Step 3 of 3: Argininosuccinate lyase, gene argH (CKL_0982), UniProt A5N6U3, EC 4.3.2.1
  2-(N(omega)-L-arginino)succinate = fumarate + L-arginine [RHEA:24020]
  Location: Cytoplasm
  Evidence for the pathway: by sequence model

Sub-pathway: N(2)-acetyl-L-ornithine from L-glutamate
Step 2 of 4: Acetylglutamate kinase, gene argB (CKL_1555), UniProt A5N8G6, EC 2.7.2.8
  N-acetyl-L-glutamate + ATP = N-acetyl-L-glutamyl 5-phosphate + ADP [RHEA:14629]
  Location: Cytoplasm
  Function: Catalyzes the ATP-dependent phosphorylation of N-acetyl-L-glutamate.
  Evidence for the pathway: by sequence model
Step 3 of 4: N-acetyl-gamma-glutamyl-phosphate reductase, gene argC (CKL_1553), UniProt A5N8G4, EC 1.2.1.38
  N-acetyl-L-glutamate 5-semialdehyde + phosphate + NADP(+) = N-acetyl-L-glutamyl 5-phosphate + NADPH + H(+) [RHEA:21588]
  Location: Cytoplasm
  Evidence for the pathway: by sequence model
